TauR regulon
Sinorhizobium meliloti 1021, RegPrecise 3

Biological process: Taurine utilization
Effector: Taurine
Regulator family: GntR/MocR
Regulator locus tag: SMb21525
Regulog: TauR - Rhizobiales
Regulator type: Transcription factor
Size: 8 genes in 1 operons
Method: comparative genomics reconstruction; positions are relative to the first gene's start codon

Regulated operons:
- tauA-tauB-tauC-tauX-tauY-xsc-tauZ-pta. Site: CTGGACTCAT-(12)-CTGGATATAA at -140 (score 10.8). Genes: tauA (SMb21526): Taurine-binding periplasmic protein TauA; tauB (SMb21527): Taurine transport ATP-binding protein TauB; tauC (SMb21528): Taurine transport system permease protein TauC; tauX (SM_b21670): Putative small subunit of taurine dehydrogenase; tauY (SMb21529): Taurine dehydrogenase, large subunit; xsc (SMb21530): Sulfoacetaldehyde acetyltransferase (EC 2.3.3.15); tauZ (SMb21531): Probable sulfate exporter tauZ; pta (SMb21532): Phosphate acetyltransferase (EC 2.3.1.8).
